Organism: Pseudomonas aeruginosa PAO1
Location: Cytoplasmic
General function: protein secretion by the type VI secretion system, protein secretion by the type VI secretion system

Protein: HsiG2 (hsiG2, PA1660)